D-Glutamine and D-glutamate metabolism in Thermotoga sp. RQ7
Subsystem of Gautam2020-Metabolic network of Thermotoga sp. Strain RQ7 (BioModels BIOMD0000001092), a genome-scale metabolic model of Thermotoga sp. RQ7. It holds 7 reactions and 3 genes.
The model assigns no subsystems; reactions are grouped by the KEGG pathway of their KEGG reaction, so a group may be only a fragment of its pathway.

- L-Glutamine + H2O → L-Glutamate + Ammonium in the cytosol. Glutaminase (EC 1.4.1.13, 1.4.7.1, 3.5.1.2, 3.5.1.38, 4.3.3.6, 6.3.4.2, 6.3.5.2, 6.3.5.4, 6.3.5.5), no gene assigned.
- L-Glutamate + H2O + NADP ⇌ 2_Oxoglutarate + H + NADPH + Ammonium in the cytosol. Glutamate dehydrogenase (NADP) (EC 1.4.1.13, 1.4.1.3, 1.4.1.4), no gene assigned.
- L-Glutamate + H2O + NAD ⇌ 2_Oxoglutarate + H + NADH; Nicotinamide adenine dinucleotide - reduced + Ammonium in the cytosol. Glutamate dehydrogenase (NAD) (EC 1.4.1.3, 1.4.1.2, 1.4.1.4), encoded by TRQ7_RS09085.
- L-Glutamate + H2O + NAD ⇌ 2_Oxoglutarate + 2 H + NADH; Nicotinamide adenine dinucleotide - reduced + Ammonium in the cytosol. Glutamate dehydrogenase (NAD) (EC 1.4.1.3, 1.4.1.2, 1.4.1.4), no gene assigned.
- D-Glutamate ⇌ L-Glutamate in the cytosol. Glutamate racemase (EC 5.1.1.3), no gene assigned.
- L-Alanine + ATP + UDP-N-acetylmuramate → ADP + H + Phosphate + UDP-N-acetylmuramoyl-L-alanine in the cytosol. UDP-N-acetylmuramoyl-L-alanine synthetase (EC 6.3.2.8), encoded by TRQ7_RS03680.
- ATP + D-Glutamate + UDP-N-acetylmuramoyl-L-alanine → ADP + H + Phosphate + UDP-N-acetylmuramoyl-L-alanyl-D-glutamate in the cytosol. UDP-N-acetylmuramoyl-L-alanyl-D-glutamate synthetase (EC 6.3.2.9), encoded by TRQ7_RS03665.